Organism: Influenza B virus (STRAIN B/VICTORIA/3/85)
EC: 3.2.1.18
Specific function: Catalyzes the removal of terminal sialic acid residues from viral and cellular glycoconjugates. Cleaves off the terminal sialic acids on the glycosylated HA during virus budding to facilitate virus release. Additionally helps virus spread through the circulation by further removing sialic acids from the cell surface. These cleavages prevent self-aggregation and ensure the efficient spread of the progeny virus from cell to cell. Otherwise, infection would be limited to one round of replication. Described as a receptor-destroying enzyme because it cleaves a terminal sialic acid from the cellular receptors. May facilitate viral invasion of the upper airways by cleaving the sialic acid moieties on the mucin of the airway epithelial cells. Likely to plays a role in the budding process through its association with lipid rafts during intracellular transport. May additionally display a raft-association independent effect on budding. Plays a role in the determination of host range restriction on replication and virulence. Sialidase activity in late endosome/lysosome traffic seems to enhance virus replication.
Domains: Neur (PF00064)

Gene Ontology
Biological process: carbohydrate metabolic process; viral budding from plasma membrane
Cellular component: host cell plasma membrane; integral to membrane; virion membrane
Molecular function: exo-alpha-(2->8)-sialidase activity; exo-alpha-(2->6)-sialidase activity; exo-alpha-(2->3)-sialidase activity; metal ion binding

References
PMID 1695410, PMID 16192481

Protein: Neuraminidase (gene NA, UniProt P16207, HMDBP14266)